A scheme of metabolic pathway for cholesterol biogenesis
The role of sterol-C4-methyl oxidase in epidermal biology. Miao He, et al. Biochim Biophys Acta. ;1841(3):331-335. PMC3943829, Figure 1

Candidate Homo sapiens genes, from OCR of the figure and alias matching: MVK, TM7SF2, NSDHL, EBP, DHCR7
